EC 3.6.1.11: exopolyphosphatase

Reaction catalysed:
- [phosphate](n) + H2O = [phosphate](n-1) + phosphate + H(+)
Other names: exopolypase; metaphosphatase
Class: Hydrolases (EC 3.-.-.-) > Acting on acid anhydrides (EC 3.6.-.-) > In phosphorus-containing anhydrides (EC 3.6.1.-)
Rhea reactions: [phosphate](n) + H2O = [phosphate](n-1) + phosphate + H(+) (RHEA:21528)
Cofactors recorded on its proteins: a divalent metal cation (58), Mg(2+) (12), Mn(2+) (5), Co(2+) (2), Zn(2+) (2), Ni(2+) (1)

Swiss-Prot proteins (77 in 69 organisms):
- Citrobacter koseri (strain ATCC BAA-895 / CDC 4225-83 / SGSC4696): surE (A8ANV8)
- Cronobacter sakazakii (strain ATCC BAA-894) (Enterobacter sakazakii): surE (A7MJ60)
- Edwardsiella ictaluri (strain 93-146): surE (C5BGI8)
- Enterobacter sp. (strain 638): surE (A4WDU9)
- Erwinia tasmaniensis (strain DSM 17950 / CFBP 7177 / CIP 109463 / NCPPB 4357 / Et1/99): surE (B2VG26)
- Escherichia coli (strain 55989 / EAEC): surE (B7LEG2)
- Escherichia coli (strain ATCC 8739 / DSM 1576 / NBRC 3972 / NCIMB 8545 / WDCM 00012 / Crooks): surE (B1IUT5)
- Escherichia coli (strain K12 / DH10B): surE (B1XCS0)
- Escherichia coli (strain K12 / MC4100 / BW2952): surE (C4ZZP8)
- Escherichia coli (strain K12): ppx (P0AFL6), surE (P0A840)
- Escherichia coli (strain SE11): surE (B6I6D4)
- Escherichia coli (strain UTI89 / UPEC): surE (Q1R7U7)
- Escherichia coli O127:H6 (strain E2348/69 / EPEC): surE (B7UHG3)
- Escherichia coli O139:H28 (strain E24377A / ETEC): surE (A7ZQI8)
- Escherichia coli O157:H7: ppx (P0AFL8), surE (P0A842)
- Escherichia coli O157:H7 (strain EC4115 / EHEC): surE (B5Z3A6)
- Escherichia coli O17:K52:H18 (strain UMN026 / ExPEC): surE (B7N6X4)
- Escherichia coli O1:K1 / APEC: surE (A1AET8)
- Escherichia coli O45:K1 (strain S88 / ExPEC): surE (B7MKL8)
- Escherichia coli O6:H1 (strain CFT073 / ATCC 700928 / UPEC): ppx (P0AFL7), surE (P0A841)
- Escherichia coli O6:K15:H31 (strain 536 / UPEC): surE (Q0TEB4)
- Escherichia coli O7:K1 (strain IAI39 / ExPEC): surE (B7NT88)
- Escherichia coli O8 (strain IAI1): surE (B7LXF6)
- Escherichia coli O81 (strain ED1a): surE (B7MZ45)
- Escherichia coli O9:H4 (strain HS): surE (A8A3M3)
- Escherichia fergusonii (strain ATCC 35469 / DSM 13698 / CCUG 18766 / IAM 14443 / JCM 21226 / LMG 7866 / NBRC 102419 / NCTC 12128 / CDC 0568-73): surE (B7LWJ1)
- Haemophilus influenzae (strain ATCC 51907 / DSM 11121 / KW20 / Rd): ppx (P44828)
- Klebsiella variicola (strain 342) (Klebsiella pneumoniae): surE (B5XV37)
- Mycobacterium bovis (strain ATCC BAA-935 / AF2122/97): BQ2027_MB0507 (P65787)
- Mycobacterium leprae (strain TN): ML2434 (P54882)
- Mycobacterium tuberculosis (strain ATCC 25618 / H37Rv): ppx1 (P9WHV5), ppx2 (P96374)
- Mycobacterium tuberculosis (strain CDC 1551 / Oshkosh): ppx (P9WHV4), ppx2 (L7N5A6)
- Photorhabdus laumondii subsp. laumondii (strain DSM 15139 / CIP 105565 / TT01) (Photorhabdus luminescens subsp. laumondii): surE (Q7N8K4)
- Proteus mirabilis (strain HI4320): surE (B4F224)
- Pseudomonas aeruginosa: ppx (Q9S605)
- Pseudomonas aeruginosa (strain ATCC 15692 / DSM 22644 / CIP 104116 / JCM 14847 / LMG 12228 / 1C / PRS 101 / PAO1): ppx (Q9ZN70)
- Saccharomyces cerevisiae (strain ATCC 204508 / S288c) (Baker's yeast): PPN1 (Q04119), PPX1 (P38698)
- Salmonella arizonae (strain ATCC BAA-731 / CDC346-86 / RSK2980): surE (A9MF31)
- Salmonella choleraesuis (strain SC-B67): surE (Q57KJ7)
- Salmonella enteritidis PT4 (strain P125109): surE (B5QW15)
- Salmonella gallinarum (strain 287/91 / NCTC 13346): surE (B5RDQ0)
- Salmonella newport (strain SL254): surE (B4T454)
- Salmonella paratyphi A (strain AKU_12601): surE (B5BEY1)
- Salmonella paratyphi A (strain ATCC 9150 / SARB42): surE (Q5PEG4)
- Salmonella paratyphi B (strain ATCC BAA-1250 / SPB7): surE (A9N2D0)
- Salmonella schwarzengrund (strain CVM19633): surE (B4TTV8)
- Salmonella typhi: ppx (P0A270), surE (P66882)
- Salmonella typhimurium (strain LT2 / SGSC1412 / ATCC 700720): ppx (P0A269), surE (P66881)
- Schizosaccharomyces pombe (strain 972 / ATCC 24843) (Fission yeast): SPAC2F3.11 (O14094)
- Serratia proteamaculans (strain 568): surE (A8G9Z5)
- Shigella boydii serotype 18 (strain CDC 3083-94 / BS512): surE (B2TZI7)
- Shigella boydii serotype 4 (strain Sb227): surE (Q31XA6)
- Shigella dysenteriae serotype 1 (strain Sd197): surE (Q32CI6)
- Shigella flexneri: surE (Q83JY2)
- Shigella flexneri serotype 5b (strain 8401): surE (Q0T1H5)
- Shigella sonnei (strain Ss046): surE (Q3YYB8)
- Sodalis glossinidius (strain morsitans): surE (Q2NVM2)
- Vibrio cholerae serotype O1 (strain ATCC 39315 / El Tor Inaba N16961): ppx (Q9KU08)
- Wigglesworthia glossinidia brevipalpis: surE (Q8D2P7)
- Yersinia enterocolitica serotype O:8 / biotype 1B (strain NCTC 13174 / 8081): surE (A1JJT7)
- Yersinia pestis: surE (Q8ZBP9)
- Yersinia pestis (strain Pestoides F): surE (A4TQ00)
- Yersinia pestis bv. Antiqua (strain Angola): surE (A9R116)
- Yersinia pestis bv. Antiqua (strain Antiqua): surE (Q1C475)
- Yersinia pestis bv. Antiqua (strain Nepal516): surE (Q1CLR3)
- Yersinia pseudotuberculosis serotype I (strain IP32953): surE (Q66EC0)
- Yersinia pseudotuberculosis serotype IB (strain PB1/+): surE (B2K580)
- Yersinia pseudotuberculosis serotype O:1b (strain IP 31758): surE (A7FLX5)
- Yersinia pseudotuberculosis serotype O:3 (strain YPIII): surE (B1JJF5)
